The TMEM65 Na+/Ca2+ Exchanger (TMEM65-NCX) Family (TC 2.A.136)

Transporter Classification Database family. Class 2: Electrochemical Potential-driven Transporters; subclass 2.A: Porters (uniporters, symporters, antiporters).

The Mitochondrial TMEM65 Na+/Ca2+ Exchanger (TMEM65-NCX) Family

Tmem65 plays a role in cardiac development and function and may regulate cardiac conduction as well as the function of the gap junction protein GJA1 (TC# 1.A.24.1.1). It may also contribute to the stability and proper localization of GJA1 in the cardiac intercalated disk, thereby regulating gap junction communication. It may also regulate mitochondrial respiration and mitochondrial DNA copy number maintenance (Nazli et al. 2017). It is critical for the structure and function of the intercalated discs in mouse hearts (Teng et al. 2022). This family was previously TC family 8.A.205 before its ion exchange function was reported (Zhang et al. 2025).

Mitochondria export Ca2+ via Na+/Ca2+ exchange (mito-NCX) to regulate intracellular Ca2+ signalling and mitochondrial Ca2+ homeostasis. TMEM65 has been implicated as essential for mito-NCX (Zhang et al. 2025). TMEM65 depletion severely impaired mito-NCX. This protein is highly expressed in the heart and brain but absent in the liver, correlating with mito-NCX activity in these tissues. Biochemical and functional analyses reveal that TMEM65 forms a homodimer, containing plausible ion-coordinating residues critical for function. Heterologous expression of TMEM65 induces Na+/Ca2+ exchange in cells lacking native mito-NCX activity. Moreover, purified, liposome-reconstituted TMEM65 exhibited key mito-NCX features. Zhang et al. 2025 also identify the binding site for CGP-37157, a potent, widely used mito-NCX inhibitor. Finally, TMEM65 deletion elevated mitochondrial Ca2+ and primed mitochondria for the permeability transition. These findings establish TMEM65 as the protein mediating mito-NCX, offering a new therapeutic target for diseases associated with mitochondrial Ca2+ dysregulation.